A mathematical model

608. rx00801: (nothing) => BIK1[AT2G39660] [cytoplasm] (s_BIK1_cyt_p)
   modifier: CBP60G[AT5G26920] [cytoplasm]
   note:Among the candidate target genes of SARD1 identified by ChIP-seq, eight genes including BAK1, BKK1, AGB1, BIK1, MEKK1, MKK4, MPK3 and CPK4 (Table 1) were previously shown to encode positive regulators of PTI . Binding of SARD1 to the promoter regions of these genes was further confirmed by ChIP-PCR. In addition, CBP60g is also targeted to the promoter regions of these genes
609. rx00802: (nothing) => MAPKKK8[AT4G08500] [cytoplasm] (s_MAPKKK8_cyt_p)
   modifier: CBP60G[AT5G26920] [cytoplasm]
   note:Among the candidate target genes of SARD1 identified by ChIP-seq, eight genes including BAK1, BKK1, AGB1, BIK1, MEKK1, MKK4, MPK3 and CPK4 (Table 1) were previously shown to encode positive regulators of PTI . Binding of SARD1 to the promoter regions of these genes was further confirmed by ChIP-PCR. In addition, CBP60g is also targeted to the promoter regions of these genes
610. rx00803: (nothing) => MKK4,5[AT1G51660,AT3G21220] [cytoplasm] (s_MKK45_cyt_p)
   modifier: CBP60G[AT5G26920] [cytoplasm]
   note:Among the candidate target genes of SARD1 identified by ChIP-seq, eight genes including BAK1, BKK1, AGB1, BIK1, MEKK1, MKK4, MPK3 and CPK4 (Table 1) were previously shown to encode positive regulators of PTI . Binding of SARD1 to the promoter regions of these genes was further confirmed by ChIP-PCR. In addition, CBP60g is also targeted to the promoter regions of these genes
611. rx00804: (nothing) => MPK3,6[AT2G43790,AT3G45640] [cytoplasm] (s_MPK36_cyt_p)
   modifier: CBP60G[AT5G26920] [cytoplasm]
   note:Among the candidate target genes of SARD1 identified by ChIP-seq, eight genes including BAK1, BKK1, AGB1, BIK1, MEKK1, MKK4, MPK3 and CPK4 (Table 1) were previously shown to encode positive regulators of PTI . Binding of SARD1 to the promoter regions of these genes was further confirmed by ChIP-PCR. In addition, CBP60g is also targeted to the promoter regions of these genes
612. rx00805: (nothing) => CDPK[AT1G35670,AT2G17290,AT3G10660,AT4G09570,AT4G35310,AT5G04870,SOTUB12G031760.1.1] [cytoplasm] (s_CDPK_cyt_p)
   modifier: CBP60G[AT5G26920] [cytoplasm]
   note:Among the candidate target genes of SARD1 identified by ChIP-seq, eight genes including BAK1, BKK1, AGB1, BIK1, MEKK1, MKK4, MPK3 and CPK4 (Table 1) were previously shown to encode positive regulators of PTI . Binding of SARD1 to the promoter regions of these genes was further confirmed by ChIP-PCR. In addition, CBP60g is also targeted to the promoter regions of these genes
613. rx00806: (nothing) => PUB13[AT3G46510]
   modifier: SARD1[AT1G73805] [cytoplasm]
   note:Binding of SARD1 to the promoter regions of PUB13, WRKY40, WRKY60, NUDT6, NUDT7, MLO2, BON1, BAP1 and BAP2 was confirmed by ChIP-PCR analysis
614. rx00807: (nothing) => WRKY40[AT1G80840]
   modifier: SARD1[AT1G73805] [cytoplasm]
   note:Binding of SARD1 to the promoter regions of PUB13, WRKY40, WRKY60, NUDT6, NUDT7, MLO2, BON1, BAP1 and BAP2 was confirmed by ChIP-PCR analysis
615. rx00808: (nothing) => WRKY60[AT2G25000]
   modifier: SARD1[AT1G73805] [cytoplasm]
   note:Binding of SARD1 to the promoter regions of PUB13, WRKY40, WRKY60, NUDT6, NUDT7, MLO2, BON1, BAP1 and BAP2 was confirmed by ChIP-PCR analysis
616. rx00809: (nothing) => NUDT6[AT2G04450]
   modifier: SARD1[AT1G73805] [cytoplasm]
   note:Binding of SARD1 to the promoter regions of PUB13, WRKY40, WRKY60, NUDT6, NUDT7, MLO2, BON1, BAP1 and BAP2 was confirmed by ChIP-PCR analysis
617. rx00810: (nothing) => NUDT7[AT4G12720]
   modifier: SARD1[AT1G73805] [cytoplasm]
   note:Binding of SARD1 to the promoter regions of PUB13, WRKY40, WRKY60, NUDT6, NUDT7, MLO2, BON1, BAP1 and BAP2 was confirmed by ChIP-PCR analysis
618. rx00811: (nothing) => MLO2[AT1G11310]
   modifier: SARD1[AT1G73805] [cytoplasm]
   note:Binding of SARD1 to the promoter regions of PUB13, WRKY40, WRKY60, NUDT6, NUDT7, MLO2, BON1, BAP1 and BAP2 was confirmed by ChIP-PCR analysis
619. rx00812: (nothing) => BON1[AT5G61900]
   modifier: SARD1[AT1G73805] [cytoplasm]
   note:Binding of SARD1 to the promoter regions of PUB13, WRKY40, WRKY60, NUDT6, NUDT7, MLO2, BON1, BAP1 and BAP2 was confirmed by ChIP-PCR analysis
620. rx00813: (nothing) => BAP1[AT3G61190]
   modifier: SARD1[AT1G73805] [cytoplasm]
   note:Binding of SARD1 to the promoter regions of PUB13, WRKY40, WRKY60, NUDT6, NUDT7, MLO2, BON1, BAP1 and BAP2 was confirmed by ChIP-PCR analysis
621. rx00814: (nothing) => BAP2[AT2G45760]
   modifier: SARD1[AT1G73805] [cytoplasm]
   note:Binding of SARD1 to the promoter regions of PUB13, WRKY40, WRKY60, NUDT6, NUDT7, MLO2, BON1, BAP1 and BAP2 was confirmed by ChIP-PCR analysis
622. rx00815: (nothing) => PUB13[AT3G46510]
   modifier: SARD1[AT1G73805] [cytoplasm]
   note:Binding of SARD1 to the promoter regions of PUB13, WRKY40, WRKY60, NUDT6, NUDT7, MLO2, BON1, BAP1 and BAP2 was confirmed by ChIP-PCR analysis. In addition, CBP60g was also found to target the promoter regions of these nine genes.
623. rx00816: (nothing) => WRKY40[AT1G80840]
   modifier: SARD1[AT1G73805] [cytoplasm]
   note:Binding of SARD1 to the promoter regions of PUB13, WRKY40, WRKY60, NUDT6, NUDT7, MLO2, BON1, BAP1 and BAP2 was confirmed by ChIP-PCR analysis. In addition, CBP60g was also found to target the promoter regions of these nine genes.
624. rx00817: (nothing) => NUDT6[AT2G04450]
   modifier: CBP60G[AT5G26920] [cytoplasm]
   note:Binding of SARD1 to the promoter regions of PUB13, WRKY40, WRKY60, NUDT6, NUDT7, MLO2, BON1, BAP1 and BAP2 was confirmed by ChIP-PCR analysis. In addition, CBP60g was also found to target the promoter regions of these nine genes.
625. rx00818: (nothing) => PUB13[AT3G46510]
   modifier: CBP60G[AT5G26920] [cytoplasm]
   note:Binding of SARD1 to the promoter regions of PUB13, WRKY40, WRKY60, NUDT6, NUDT7, MLO2, BON1, BAP1 and BAP2 was confirmed by ChIP-PCR analysis. In addition, CBP60g was also found to target the promoter regions of these nine genes.
626. rx00819: (nothing) => WRKY40[AT1G80840]
   modifier: CBP60G[AT5G26920] [cytoplasm]
   note:Binding of SARD1 to the promoter regions of PUB13, WRKY40, WRKY60, NUDT6, NUDT7, MLO2, BON1, BAP1 and BAP2 was confirmed by ChIP-PCR analysis. In addition, CBP60g was also found to target the promoter regions of these nine genes.
627. rx00820: (nothing) => WRKY60[AT2G25000]
   modifier: CBP60G[AT5G26920] [cytoplasm]
   note:Binding of SARD1 to the promoter regions of PUB13, WRKY40, WRKY60, NUDT6, NUDT7, MLO2, BON1, BAP1 and BAP2 was confirmed by ChIP-PCR analysis. In addition, CBP60g was also found to target the promoter regions of these nine genes.
628. rx00821: (nothing) => NUDT7[AT4G12720]
   modifier: CBP60G[AT5G26920] [cytoplasm]
   note:Binding of SARD1 to the promoter regions of PUB13, WRKY40, WRKY60, NUDT6, NUDT7, MLO2, BON1, BAP1 and BAP2 was confirmed by ChIP-PCR analysis. In addition, CBP60g was also found to target the promoter regions of these nine genes.
629. rx00822: (nothing) => MLO2[AT1G11310]
   modifier: CBP60G[AT5G26920] [cytoplasm]
   note:Binding of SARD1 to the promoter regions of PUB13, WRKY40, WRKY60, NUDT6, NUDT7, MLO2, BON1, BAP1 and BAP2 was confirmed by ChIP-PCR analysis. In addition, CBP60g was also found to target the promoter regions of these nine genes.
630. rx00823: (nothing) => BON1[AT5G61900]
   modifier: CBP60G[AT5G26920] [cytoplasm]
   note:Binding of SARD1 to the promoter regions of PUB13, WRKY40, WRKY60, NUDT6, NUDT7, MLO2, BON1, BAP1 and BAP2 was confirmed by ChIP-PCR analysis. In addition, CBP60g was also found to target the promoter regions of these nine genes.
631. rx00824: (nothing) => BAP1[AT3G61190]
   modifier: CBP60G[AT5G26920] [cytoplasm]
   note:Binding of SARD1 to the promoter regions of PUB13, WRKY40, WRKY60, NUDT6, NUDT7, MLO2, BON1, BAP1 and BAP2 was confirmed by ChIP-PCR analysis. In addition, CBP60g was also found to target the promoter regions of these nine genes.
632. rx00825: (nothing) => BAP2[AT2G45760]
   modifier: CBP60G[AT5G26920] [cytoplasm]
   note:Binding of SARD1 to the promoter regions of PUB13, WRKY40, WRKY60, NUDT6, NUDT7, MLO2, BON1, BAP1 and BAP2 was confirmed by ChIP-PCR analysis. In addition, CBP60g was also found to target the promoter regions of these nine genes.
633. rx00826: PHYB[AT2G18790] [cytoplasm] (s_PHYB_cyt_pa) => PHYB[AT2G18790] [cytoplasm] (s_PHYB_cyt_p)
   modifier: Heat
   note:Warm temperatures facilitate the conversion of phyB from Pfr to the inactive Pr form, a process termed thermal reversion, which derepresses PIF4 and increases thermoresponsive genes expression
634. rx00827 (non-covalent binding): FKBP62[AT3G25230] + HSP90[AT2G04030,AT3G07770,AT4G24190,AT5G52640,AT5G56000,AT5G56010,AT5G56030] => FKBP62|HSP90.1
   modifier: HSF[AT2G26150] [cytoplasm] (s_HSF_cyt_pa)
   note:ROF1 binds heat shock proteins HSP90.1
635. rx00828 (non-covalent binding): CIPK23[AT1G30270] + CBL1[AT4G17615] => CBL1|CIPK23
   note:In these BiFC assays, both CBL1–CIPK23 and CBL9–CIPK23 complexes were localized to the plasma membrane, as indicated by the production of fluorescence upon protein–protein interaction
636. rx00829 (non-covalent binding): CIPK23[AT1G30270] + CBL9[AT5G47100] => CBL9|CIPK23
   note:In these BiFC assays, both CBL1–CIPK23 and CBL9–CIPK23 complexes were localized to the plasma membrane, as indicated by the production of fluorescence upon protein–protein interaction
637. rx00830 (non-covalent binding): IDD14[AT1G68130] [nucleus] + AREB/ABF[AT1G45249,AT1G49720,AT3G19290,AT4G34000] [nucleus] => ABF1|IDD14
   note:IDD14 physically interacts with ABF family proteins
638. rx00831 (non-covalent binding): AREB/ABF[AT1G45249,AT1G49720,AT3G19290,AT4G34000] [nucleus] + IDD14[AT1G68130] [nucleus] => ABF2|IDD14
   note:IDD14 physically interacts with ABF family proteins
639. rx00832 (non-covalent binding): AREB/ABF[AT1G45249,AT1G49720,AT3G19290,AT4G34000] [nucleus] + IDD14[AT1G68130] [nucleolus] => ABF3|IDD14
   note:IDD14 physically interacts with ABF family proteins
640. rx00833 (non-covalent binding): IDD14[AT1G68130] [nucleus] + AREB/ABF[AT1G45249,AT1G49720,AT3G19290,AT4G34000] [nucleus] => ABF4|IDD14
   note:IDD14 physically interacts with ABF family proteins
641. rx00834: ERF-VII[AT1G53910,AT1G72360,AT2G47520,AT3G14230,AT3G16770] [cytoplasm] (s_ERFVII_cyt_p) => ERF-VII[AT1G53910,AT1G72360,AT2G47520,AT3G14230,AT3G16770] [cytoplasm] (s_ERFVII_cyt_pa)
   modifier: MPK3,6[AT2G43790,AT3G45640] [cytoplasm] (s_MPK36_cyt_pa)
   note:AtERF72 was strongly phosphorylated by AtMPK6
642. rx00835 (non-covalent binding): HSFA1d[AT1G32330] + PIF4[AT2G43010] => HSFA1d|PIF4
   note:HSFA1s interact with PIF4 and stabilize PIF4 through interfering with the interaction between PIF4 and photoactivated phyB under warm daytime temperatures. note:fix-form:complex-substrate-active
643. rx00836: PHYA[AT1G09570] [cytoplasm] (s_PHYA_cyt_p) => PHYA[AT1G09570] [cytoplasm] (s_PHYA_cyt_pa)
   modifier: red light
   KEGG map04712
   note:/
644. rx00837: PHYB[AT2G18790] [cytoplasm] (s_PHYB_cyt_p) => PHYB[AT2G18790] [cytoplasm] (s_PHYB_cyt_pa)
   modifier: red light
   KEGG map04712
   note:/
645. rx00838 (non-covalent binding): ABI4[AT2G40220] + DELLA[AT1G14920,AT1G66350,AT2G01570,AT3G03450,AT5G17490] [cytoplasm] => ABI4|RGL2
   note:RGL2 specifically interacts with ABI4, but not ABI3 and ABI5 note:fix-form:complex-substrate-activefix-form:complex-product-activefix-form:complex-substrate-active
646. rx00839: PIF3,4[AT1G09530,SOTUB07G016670.1.1] [cytoplasm] (s_PIF34_cyt_pa) => PIF3,4[AT1G09530,SOTUB07G016670.1.1] [cytoplasm] (s_PIF34_cyt_p)
   modifier: PHYA[AT1G09570] [cytoplasm] (s_PHYA_cyt_pa)
   KEGG map04712
   note:/
647. rx00840: PIF3,4[AT1G09530,SOTUB07G016670.1.1] [cytoplasm] (s_PIF34_cyt_pa) => PIF3,4[AT1G09530,SOTUB07G016670.1.1] [cytoplasm] (s_PIF34_cyt_p)
   modifier: PHYB[AT2G18790] [cytoplasm] (s_PHYB_cyt_pa)
   KEGG map04712
   note:/
648. rx00841: HY5[AT5G11260] [cytoplasm] (s_HY5_cyt_p) => HY5[AT5G11260] [cytoplasm] (s_HY5_cyt_pa)
   modifier: red light
   KEGG map04712
   note:/
649. rx00842: (nothing) => DELLA[AT1G14920,AT1G66350,AT2G01570,AT3G03450,AT5G17490] [cytoplasm]
   modifier: ABI4[AT2G40220]
   note:ABI4 promotes RGL2 transcription by directly binding to its promoter note:fix-form:protein-product-active
650. rx00843: (nothing) => ABI5[AT2G36270]
   modifier: ABI4|RGL2
   note:These results demonstrated that ABI4 and RGL2 additively activated the expression of ABI5 and RGL2.
651. rx00844: (nothing) => DELLA[AT1G14920,AT1G66350,AT2G01570,AT3G03450,AT5G17490] [cytoplasm]
   modifier: ABI4|RGL2
   note:These results demonstrated that ABI4 and RGL2 additively activated the expression of ABI5 and RGL2. note:fix-form:protein-product-active
652. rx00845: (nothing) => ABI5[AT2G36270]
   modifier: ABI4[AT2G40220]
   note:A previous study had demonstrated that the transcription factor ABI4 directly enhanced ABI5 expression (Bossi et al., 2009).
653. rx00846 (non-covalent binding): HY5[AT5G11260] [cytoplasm] (s_HY5_cyt_p) + ABI5[AT2G36270] => ABI5|HY5
   note:ABI5 and HY5 physically interacts in Planta note:fix-form:complex-product-active
654. rx00847: (nothing) => ABI5[AT2G36270]
   modifier: ABI5|HY5
   note:HY5 and ABI5 interacts together to bind ABI5 promoter
655. rx00848: (nothing) => NAC072[AT4G27410] [cytoplasm]
   modifier: AREB/ABF[AT1G45249,AT1G49720,AT3G19290,AT4G34000] [cytoplasm] (s_AREBABF_cyt_pa)
   note:Promoter fragments of the NAC072, NAC019, and NAC055 genes contain ABRE motifs, and was bound either ABF3 or ABF4 according to yeast one-hybrid assays note:fix-form:protein-product-active
656. rx00849: (nothing) => NAC072[AT4G27410] [cytoplasm]
   modifier: AREB/ABF[AT1G45249,AT1G49720,AT3G19290,AT4G34000] [cytoplasm] (s_AREBABF_cyt_pa)
   note:Promoter fragments of the NAC072, NAC019, and NAC055 genes contain ABRE motifs, and was bound either ABF3 or ABF4 according to yeast one-hybrid assays note:fix-form:protein-product-active
657. rx00850: (nothing) => NAC019[AT1G52890] [cytoplasm]
   modifier: AREB/ABF[AT1G45249,AT1G49720,AT3G19290,AT4G34000] [cytoplasm] (s_AREBABF_cyt_pa)
   note:Promoter fragments of the NAC072, NAC019, and NAC055 genes contain ABRE motifs, and was bound either ABF3 or ABF4 according to yeast one-hybrid assays note:fix-form:protein-product-active
658. rx00851: MPK3,6[AT2G43790,AT3G45640] [cytoplasm] (s_MPK36_cyt_p) => MPK3,6[AT2G43790,AT3G45640] [cytoplasm] (s_MPK36_cyt_pa)
   modifier: Heat
   note:MPK6 is activated by heat stress
659. rx00852: (nothing) => NAC055[AT3G15500] [cytoplasm]
   modifier: MYB2[AT2G47190]
   note:Members of a MYB TF family group, MYB2, MYB21, MYB108, MYB112 and MYB116, bound to the promoters of all three NAC genes note:fix-form:protein-product-active
660. rx00853: (nothing) => ACS[AT1G01480,AT2G22810,AT3G49700,AT3G61510,AT4G08040,AT4G11280,AT4G26200,AT4G37770,AT5G65800] [cytoplasm] (s_ACS_cyt_p)
   modifier: ABI4[AT2G40220]
   note:ABI4 directly interacts with the promoter elements to repress the expression of ACS4, ACS8, and ACO2
661. rx00854: (nothing) => NAC019[AT1G52890] [cytoplasm]
   modifier: MYB2[AT2G47190]
   note:MYB2 was predicted to influence the expression of ANAC019 and ANAC055 note:fix-form:protein-product-active
662. rx00855: (nothing) => ACO[AT1G05010,AT1G12010,AT1G62380,AT1G77330,AT2G19590,SOTUB07G018820.1.1] [cytoplasm]
   modifier: ABI4[AT2G40220]
   note:ABI4 directly interacts with the promoter elements to repress the expression of ACS4, ACS8, and ACO2 note:fix-form:protein-product-active
663. rx00856: HSF[AT2G26150] [cytoplasm] (s_HSF_cyt_p) => HSF[AT2G26150] [cytoplasm] (s_HSF_cyt_pa)
   modifier: MPK3,6[AT2G43790,AT3G45640] [cytoplasm] (s_MPK36_cyt_pa)
   note:MPK6 phosphorylates HsfA2
664. rx00857: (nothing) => NAC055[AT3G15500] [cytoplasm]
   modifier: ORA59[AT1G06160] [cytoplasm]
   note:Y1H assays identify TFs that interact with ANAC019, ANAC055 and ANAC072 promoters note:fix-form:protein-product-active
665. rx00858: (nothing) => NAC019[AT1G52890] [cytoplasm]
   modifier: ORA59[AT1G06160] [cytoplasm]
   note:Y1H assays identify TFs that interact with ANAC019, ANAC055 and ANAC072 promoters note:fix-form:protein-product-active
666. rx00859: (nothing) => NAC072[AT4G27410] [cytoplasm]
   modifier: ORA59[AT1G06160] [cytoplasm]
   note:Y1H assays identify TFs that interact with ANAC019, ANAC055 and ANAC072 promoters note:fix-form:protein-product-active
667. rx00860: (nothing) => NAC055[AT3G15500] [cytoplasm]
   modifier: HY5[AT5G11260] [cytoplasm] (s_HY5_cyt_pa)
   note:Y1H assays identify TFs that interact with ANAC019, ANAC055 and ANAC072 promoters note:fix-form:protein-product-active
668. rx00861 (non-covalent binding): Ca2+ [cytoplasm] + CBL2[AT5G55990] => CBL2|Ca2+
   note:Both GSTCBL2 and GST-CBL3, but not the GST control, were able to bind Ca2+, confirming that CBL2 and CBL3 are indeed Ca2+-binding proteins that can function as calcium sensors
669. rx00862 (non-covalent binding): Ca2+ [cytoplasm] + CBL3[AT4G26570] => CBL3|Ca2+
   note:Both GST-CBL2 and GST-CBL3, but not the GST control, were able to bind Ca2+, confirming that CBL2 and CBL3 are indeed Ca2+-binding proteins that can function as calcium sensors
670. rx00863: (nothing) => NAC072[AT4G27410] [cytoplasm]
   modifier: DREB1D[AT5G51990]
   note:CBF4 is predicted to regulate ANAC072 expression note:fix-form:protein-product-active
671. rx00864: SRK2D[AT3G50500] [cytoplasm] (s_SRK2D_cyt_pa) => SRK2D[AT3G50500] [cytoplasm] (s_SRK2D_cyt_p)
   modifier: SPCH[AT5G53210]
   note:SnRK2.2/2.3/2.6 directly interact and phosphorylate SPCH at distinct residues
672. rx00865: SRK2I[AT5G66880] [cytoplasm] (s_SRK2I_cyt_pa) => SRK2I[AT5G66880] [cytoplasm] (s_SRK2I_cyt_p)
   modifier: SPCH[AT5G53210]
   note:SnRK2.2/2.3/2.6 directly interact and phosphorylate SPCH at distinct residues
673. rx00866: SNRK2[AT1G10940,AT1G78290,AT4G33950,SOTUB02G032470.1.1] [cytoplasm] (s_SNRK2_cyt_pa) => SNRK2[AT1G10940,AT1G78290,AT4G33950,SOTUB02G032470.1.1] [cytoplasm] (s_SNRK2_cyt_p)
   modifier: SPCH[AT5G53210]
   note:SnRK2.2/2.3/2.6 directly interact and phosphorylate SPCH at distinct residues
674. rx00867: (nothing) => NPF3.1[PGSC0003DMG400025395]
   modifier: CDF1[PGSC0003DMG400018408,SOLTU.DM.05G005140.1] [cytoplasm]
   note:StCDF1 directly represses expression of NITRATE REDUCTASE (NR/NIA), which catalyses the first reduction step in nitrate assimilation, and is encoded by a single potato locus
675. rx00868: (nothing) => NR[NITRATE REDUCTASE]
   modifier: CDF1[PGSC0003DMG400018408,SOLTU.DM.05G005140.1] [cytoplasm]
   note:StCDF1 directly represses expression of NITRATE REDUCTASE (NR/NIA), which catalyses the first reduction step in nitrate assimilation, and is encoded by a single potato locus
676. rx00869 (transport): Ca2+ [cytoplasm] => Ca2+ [vacuole]
   modifier: CAX1[AT2G38170] [cytoplasm] (s_CAX1_cyt_pa)
   note:CAX1/3-mediated vacuolar sequestration as a major mechanism for [Ca2+]cyt homeostasis in response to fluctuating external Ca2+ levels
677. rx00870 (transport): Ca2+ [cytoplasm] => Ca2+ [vacuole]
   modifier: CAX3[AT3G51860] [cytoplasm] (s_CAX3_cyt_pa)
   note:CAX1/3-mediated vacuolar sequestration as a major mechanism for [Ca2+]cyt homeostasis in response to fluctuating external Ca2+ levels
678. rx00871: (nothing) => ORE1SO2[SOLTU.DM.02G031550]
   modifier: CDF1[PGSC0003DMG400018408,SOLTU.DM.05G005140.1] [cytoplasm]
   note:StCDF1 binds to and represses the expression of a positive senescence regulator, StORE1S02
679. rx00872: JAZ[AT1G17380,AT1G19180,AT1G30135,AT1G48500,AT1G70700,AT1G72450,AT1G74950,AT2G34600,AT3G17860,AT3G43440,AT5G13220,AT5G20900] [cytoplasm] (s_JAZ_cyt_pa) => JAZ[AT1G17380,AT1G19180,AT1G30135,AT1G48500,AT1G70700,AT1G72450,AT1G74950,AT2G34600,AT3G17860,AT3G43440,AT5G13220,AT5G20900] [cytoplasm] (s_JAZ_cyt_p)
   modifier: JAM[AT1G01260,AT2G46510,AT4G16430] [cytoplasm] (s_JAM_cyt_pa)
   note:bHLH003, bHLH013 and bHLH017 are new targets of JAZ repressors
680. rx00873: JAZ[AT1G17380,AT1G19180,AT1G30135,AT1G48500,AT1G70700,AT1G72450,AT1G74950,AT2G34600,AT3G17860,AT3G43440,AT5G13220,AT5G20900] [cytoplasm] (s_JAZ_cyt_pa) => JAZ[AT1G17380,AT1G19180,AT1G30135,AT1G48500,AT1G70700,AT1G72450,AT1G74950,AT2G34600,AT3G17860,AT3G43440,AT5G13220,AT5G20900] [cytoplasm] (s_JAZ_cyt_p)
   modifier: JAM[AT1G01260,AT2G46510,AT4G16430] [cytoplasm] (s_JAM_cyt_pa)
   note:bHLH003, bHLH013 and bHLH017 are new targets of JAZ repressors
681. rx00874: JAZ[AT1G17380,AT1G19180,AT1G30135,AT1G48500,AT1G70700,AT1G72450,AT1G74950,AT2G34600,AT3G17860,AT3G43440,AT5G13220,AT5G20900] [cytoplasm] (s_JAZ_cyt_pa) => JAZ[AT1G17380,AT1G19180,AT1G30135,AT1G48500,AT1G70700,AT1G72450,AT1G74950,AT2G34600,AT3G17860,AT3G43440,AT5G13220,AT5G20900] [cytoplasm] (s_JAZ_cyt_p)
   modifier: JAM[AT1G01260,AT2G46510,AT4G16430] [cytoplasm] (s_JAM_cyt_pa)
   note:bHLH003, bHLH013 and bHLH017 are new targets of JAZ repressors
682. rx00875 (non-covalent binding): CIPK3[AT2G26980] + CBL2|Ca2+ => CBL2|CIPK3|Ca2+
   note:Three phylogenetically related CIPKs (CIPK3, CIPK9 and CIPK26; hereafter CIPK3/9/26) drew particular attention because of their interaction with CBL2 and CBL3 (hereafter CBL2/3) in the tonoplast23,24, where the CAX transporters reside. CBL2/3, CIPK3/9/26 and CAX1/3 showed overlapping mRNA expression patterns in both roots and leaves.We also found that a functional CBL–CIPK module required both CIPK kinase activity and its interaction with CBL
683. rx00876 (non-covalent binding): CIPK9[AT1G01140] + CBL2|Ca2+ => CBL2|CIPK9|Ca2+
   note:Three phylogenetically related CIPKs (CIPK3, CIPK9 and CIPK26; hereafter CIPK3/9/26) drew particular attention because of their interaction with CBL2 and CBL3 (hereafter CBL2/3) in the tonoplast23,24, where the CAX transporters reside. CBL2/3, CIPK3/9/26 and CAX1/3 showed overlapping mRNA expression patterns in both roots and leaves.We also found that a functional CBL–CIPK module required both CIPK kinase activity and its interaction with CBL note:fix-form:complex-substrate-active
684. rx00877: JAM[AT1G01260,AT2G46510,AT4G16430] [cytoplasm] (s_JAM_cyt_pa) => JAM[AT1G01260,AT2G46510,AT4G16430] [cytoplasm] (s_JAM_cyt_p)
   modifier: MYC2[AT1G32640] [cytoplasm]
   note:bHLH003, bHLH013 and bHLH017 are mainly nuclear proteins and bind DNA with similar specificity to that of MYC2, MYC3 and MYC4, but lack a conserved activation domain, suggesting that repression is achieved by competition for the same cis-regulatory elements
685. rx00878 (non-covalent binding): CIPK26[AT5G21326] + CBL2|Ca2+ => CBL2|CIPK26|Ca2+
   note:Three phylogenetically related CIPKs (CIPK3, CIPK9 and CIPK26; hereafter CIPK3/9/26) drew particular attention because of their interaction with CBL2 and CBL3 (hereafter CBL2/3) in the tonoplast23,24, where the CAX transporters reside. CBL2/3, CIPK3/9/26 and CAX1/3 showed overlapping mRNA expression patterns in both roots and leaves.We also found that a functional CBL–CIPK module required both CIPK kinase activity and its interaction with CBL
686. rx00879: JAM[AT1G01260,AT2G46510,AT4G16430] [cytoplasm] (s_JAM_cyt_pa) => JAM[AT1G01260,AT2G46510,AT4G16430] [cytoplasm] (s_JAM_cyt_p)
   modifier: MYC3[AT5G46760]
   note:bHLH003, bHLH013 and bHLH017 are mainly nuclear proteins and bind DNA with similar specificity to that of MYC2, MYC3 and MYC4, but lack a conserved activation domain, suggesting that repression is achieved by competition for the same cis-regulatory elements
687. rx00880: JAM[AT1G01260,AT2G46510,AT4G16430] [cytoplasm] (s_JAM_cyt_pa) => JAM[AT1G01260,AT2G46510,AT4G16430] [cytoplasm] (s_JAM_cyt_p)
   modifier: MYC4[AT4G17880]
   note:bHLH003, bHLH013 and bHLH017 are mainly nuclear proteins and bind DNA with similar specificity to that of MYC2, MYC3 and MYC4, but lack a conserved activation domain, suggesting that repression is achieved by competition for the same cis-regulatory elements
688. rx00881 (non-covalent binding): CIPK3[AT2G26980] + CBL3|Ca2+ => CBL3|CIPK3|Ca2+
   note:Three phylogenetically related CIPKs (CIPK3, CIPK9 and CIPK26; hereafter CIPK3/9/26) drew particular attention because of their interaction with CBL2 and CBL3 (hereafter CBL2/3) in the tonoplast23,24, where the CAX transporters reside. CBL2/3, CIPK3/9/26 and CAX1/3 showed overlapping mRNA expression patterns in both roots and leaves.We also found that a functional CBL–CIPK module required both CIPK kinase activity and its interaction with CBL
689. rx00882 (non-covalent binding): CIPK9[AT1G01140] + CBL3|Ca2+ => CBL3|CIPK9|Ca2+
   note:Three phylogenetically related CIPKs (CIPK3, CIPK9 and CIPK26; hereafter CIPK3/9/26) drew particular attention because of their interaction with CBL2 and CBL3 (hereafter CBL2/3) in the tonoplast23,24, where the CAX transporters reside. CBL2/3, CIPK3/9/26 and CAX1/3 showed overlapping mRNA expression patterns in both roots and leaves.We also found that a functional CBL–CIPK module required both CIPK kinase activity and its interaction with CBL note:fix-form:complex-substrate-active
690. rx00883 (non-covalent binding): CIPK26[AT5G21326] + CBL3|Ca2+ => CBL3|CIPK26|Ca2+
   note:Three phylogenetically related CIPKs (CIPK3, CIPK9 and CIPK26; hereafter CIPK3/9/26) drew particular attention because of their interaction with CBL2 and CBL3 (hereafter CBL2/3) in the tonoplast23,24, where the CAX transporters reside. CBL2/3, CIPK3/9/26 and CAX1/3 showed overlapping mRNA expression patterns in both roots and leaves.We also found that a functional CBL–CIPK module required both CIPK kinase activity and its interaction with CBL
691. rx00884 (non-covalent binding): cholesterol + PR1[AT2G14580,AT2G14610,SOTUB09G006090.1.1,SOTUB09G006100.1.1,SOTUB09G006110.1.1] [cytoplasm] (s_PR1_cyt_p) => PR1|cholesterol
   note:Sterol-binding activity of PR-1 proteins is essential for antimicrobial activity for sterol auxotrophic pathogens such as phytophtora
692. rx00885: Phytophthora => Phytophthora
   modifier: cholesterol
   note:Sterol-binding activity of PR-1 proteins is essential for antimicrobial activity for sterol auxotrophic pathogens such as phytophtora
693. rx00886 (non-covalent binding): CIPK3[AT2G26980] + CBL2[AT5G55990] => CBL2|CIPK3
   note:A combination of Y2H- and BiFC-assays showed that CBL2/3 interact with and recruit CIPK3/9/23/26 to the tonoplast note:fix-form:complex-product-active
694. rx00887 (non-covalent binding): CIPK9[AT1G01140] + CBL2[AT5G55990] => CBL2|CIPK9
   note:A combination of Y2H- and BiFC-assays showed that CBL2/3 interact with and recruit CIPK3/9/23/26 to the tonoplast note:fix-form:complex-substrate-activefix-form:complex-product-active
695. rx00888 (non-covalent binding): CBL2[AT5G55990] + CIPK23[AT1G30270] => CBL2|CIPK23
   note:A combination of Y2H- and BiFC-assays showed that CBL2/3 interact with and recruit CIPK3/9/23/26 to the tonoplast
696. rx00889 (non-covalent binding): CIPK26[AT5G21326] + CBL2[AT5G55990] => CBL2|CIPK26
   note:A combination of Y2H- and BiFC-assays showed that CBL2/3 interact with and recruit CIPK3/9/23/26 to the tonoplast note:fix-form:complex-product-active
697. rx00890 (non-covalent binding): CBL3[AT4G26570] + CIPK3[AT2G26980] => CBL3|CIPK3
   note:A combination of Y2H- and BiFC-assays showed that CBL2/3 interact with and recruit CIPK3/9/23/26 to the tonoplast note:fix-form:complex-product-active
698. rx00891 (non-covalent binding): CIPK9[AT1G01140] + CBL3[AT4G26570] => CBL3|CIPK9
   note:A combination of Y2H- and BiFC-assays showed that CBL2/3 interact with and recruit CIPK3/9/23/26 to the tonoplast note:fix-form:complex-substrate-activefix-form:complex-product-active
699. rx00892 (non-covalent binding): CBL3[AT4G26570] + CIPK23[AT1G30270] => CBL3|CIPK23
   note:A combination of Y2H- and BiFC-assays showed that CBL2/3 interact with and recruit CIPK3/9/23/26 to the tonoplast
700. rx00893 (non-covalent binding): CBL3[AT4G26570] + CIPK26[AT5G21326] => CBL3|CIPK26
   note:A combination of Y2H- and BiFC-assays showed that CBL2/3 interact with and recruit CIPK3/9/23/26 to the tonoplast note:fix-form:complex-product-active
701. rx00894: (nothing) => TIC56
   modifier: bHLH93[SOLTU.DM.02G007350]
   note:StbHLH93 activates the expression of TIC56 in the tuber of potato
702. rx00895: (nothing) => DXPS2[AT4G15560]
   modifier: HY5[AT5G11260] [cytoplasm] (s_HY5_cyt_pa)
   note:PIF1 and HY5 interact with the promoters of the MEP pathway genes in vivo
703. rx00896: (nothing) => DXR[AT5G62790]
   modifier: HY5[AT5G11260] [cytoplasm] (s_HY5_cyt_pa)
   note:PIF1 and HY5 interact with the promoters of the MEP pathway genes in vivo
704. rx00897: (nothing) => DXPS2[AT4G15560]
   modifier: PIF1[AT2G20180]
   note:PIF1 and HY5 interact with the promoters of the MEP pathway genes in vivo
705. rx00898 (non-covalent binding): PIF3,4[SOTUB01G039200.1.1] + SP6A[SOLTU.DM.05G026370.1] => PIF3-TOC1-SP6A complex
   note: Interaction in the nucleus was observed between StTOC1 and StSP6A (Fig. 6A), StTOC1 and StPIF3 (Fig. 6E) and StTOC1 with itself (Fig. 6D).
706. rx00899: (nothing) => DXR[AT5G62790]
   modifier: PIF1[AT2G20180]
   note:PIF1 and HY5 interact with the promoters of the MEP pathway genes in vivo
707. rx00901: (nothing) => ISPH[AT4G34350]
   modifier: PIF1[AT2G20180]
   note:PIF1 and HY5 interact with the promoters of the MEP pathway genes in vivo note:fix-form:protein-product-active
708. rx00902 (biochemical reaction): CLA => MeCLA
   modifier: CLAMT[AT4G36470]
   note:Among 24 SABATH members in Arabidopsis, the gene product of At4g36470, which we named CLA methyltransferase (CLAMT), indeed efficiently catalyzed CLA methylation.
709. rx00904: (nothing) => BN2[SOTUB04G034100.1.1]
   modifier: CAMTA3[AT2G22300,SOTUB04G020530.1.1] [cytoplasm] (s_CAMTA3_cyt_pa)
   note:CAMTA3 activates Bifunctional nuclease-2 (BN2) transcription note:fix-form:protein-product-active

This is PSSTODO (SBML model, repository NIB-SI/skm-pss-adapters). (part 8 of 9)